# Perinuclear theca
Organism: Homo sapiens
Source: HPA subcellular, location

Members (66):
- ACTR10, AFG3L2, AKT1, ATP2A2, BBS4, BBS5, CACNA1G, CAMK2A, CAMK2B, CAMK2D, CAMK2G, CAV1, CBLN1, CBLN2, CBLN4, CC2D2A, CCDC66, CCIN, CDK1, CEP120, CEP76, CLPX, CPTP, CSNK2B, CXorf66, CYB5R3, CYLC1, CYLC2, DCTN1, DCTN3, DNAI3, DNAJC5, DNAL4, DYNC2LI1, EML4, FAF1, FYB2, H1-7, HSPA1A, HSPA1B, HSPA1L, HSPA2, HSPA4L, HSPA6, HSPA8, IFT43, KIF20B, MAG, MNS1, NDUFA11
- NDUFS4, PPP4R1, PSMA6, PSMD10, PSMD11, RAP1GAP2, RBM5, RIBC2, SLC22A14, SLC26A7, TEKT4, TMEM89, TSSK1B, TTC8, UBR4, VPS37A